thielavin B biosynthetic gene cluster (FunBGCs FBGC00701)

Organism: Parachaetomium carinthiacum CBS 665.82
Core enzymes: NR-PKS

Genes, in cluster order
- thiA (BFD48320.1; 2523 aa, -): polyketide synthase ThiA
- thiB (BFD48321.1; 446 aa, +): DUF3533 protein ThiB
- thiC (BFD48322.1; 444 aa, -): methyltransferase ThiC

References: PMID 38467568, doi:10.1002/anie.202402663